The Anion Transporting Prodigiosene (Prodigiosene) Family (TC 1.D.58)

Transporter Classification Database family. Class 1: Channels/Pores; subclass 1.D: Non-Ribosomally Synthesized Channels.

Analogues of the tripyrrolic natural product prodigiosin bearing an additional methyl and a carbonyl group at the C-ring have been synthesised and evaluated (Rastogi et al. 2013). In vitro anticancer activity screening and the study of modes of action (transmembrane transport of chloride anions) showed that the presence of the methyl group is not detrimental to activity. Although the presence of an ester conjugated to the prodigiosene C-ring seems to decrease both the pKa and chloride transport efficiency compared to the natural product, these analogues still exhibit a high rate of chloride transport. All analogues exhibit good in vitro anticancer activity and reduced toxicity compared to the natural product (Rastogi et al. 2013).